MNXR132664: Formation of 3-Hydroxy-3-Methyl-Glutarate

Reaction: (3S)-3-hydroxy-3-methylglutaryl-CoA (MNXM1104235) + H2O (WATER) = H(+) (MNXM1) + CoA (MNXM727276) + 3-hydroxy-3-methylglutarate (MNXM731593)
Mass and charge balanced.
Compounds:
- (3S)-3-hydroxy-3-methylglutaryl-CoA (MNXM1104235; chebi:43074), C27H39N7O20P3S, charge -5, SMILES CC(C)(COP(=O)([O-])OP(=O)([O-])OC[C@H]1O[C@@H](N2C=NC3=C2N=CN=C3N)[C@H](O)[C@@H]1OP(=O)([O-])[O-])[C@@H](O)C(=O)NCCC(=O)NCCSC(=O)C[C@@](C)(O)CC(=O)[O-]
- H2O (WATER; mnx:WATER), H2O, charge 0, SMILES [H]O[H]
- H(+) (MNXM1; mnx:PROTON), H, charge 1, SMILES [H+]
- CoA (MNXM727276; chebi:57287), C21H32N7O16P3S, charge -4, SMILES CC(C)(COP(=O)([O-])OP(=O)([O-])OC[C@H]1O[C@@H](N2C=NC3=C2N=CN=C3N)[C@H](O)[C@@H]1OP(=O)([O-])[O-])[C@@H](O)C(=O)NCCC(=O)NCCS
- 3-hydroxy-3-methylglutarate (MNXM731593; chebi:17325), C6H8O5, charge -2, SMILES CC(O)(CC(=O)[O-])CC(=O)[O-]
EC numbers: 3.1.2; 3.1.2.20 (acyl-CoA hydrolase); 3.1.2.27 (choloyl-CoA hydrolase); 3.1.2.5 (hydroxymethylglutaryl-CoA hydrolase)

The same reaction in each source database:
- BiGG 3H3MGLTc (Formation of 3-Hydroxy-3-Methyl-Glutarate): Coenzyme A + H+ + 3-Hydroxy-3-Methyl-Glutarate = H2O H2O + Hydroxymethylglutaryl CoA C27H39N7O20P3S
- KEGG R02083 ((S)-3-hydroxy-3-methylglutaryl-CoA hydrolase): (S)-3-Hydroxy-3-methylglutaryl-CoA + H2O <=> CoA + 3-Hydroxy-3-methylglutarate
- MetaCyc HYDROXYMETHYLGLUTARYL-COA-HYDROLASE-RXN: H2O + (S)-3-hydroxy-3-methylglutaryl-CoA => H+ + 3-hydroxy-3-methylglutarate + coenzyme A
- Rhea 16305: (3S)-3-hydroxy-3-methylglutaryl-CoA + H2O = 3-hydroxy-3-methylglutarate + CoA + H(+)
- SABIO-RK 2093: H2O + 3-Hydroxy-3-methylglutaryl-CoA = Coenzyme A + 3-Hydroxy-3-methylglutarate
- ModelSEED rxn01502 ((S)-3-Hydroxy-3-methylglutaryl-CoA hydrolase; (S)-3-hydroxy-3-methylglutaryl-CoA hydrolase; 3-hydroxy-3-methylglutaryl-CoA hydrolase; R02083; beta-hydroxy-beta-methylglutaryl coenzyme A deacylase; beta-hydroxy-beta-methylglutaryl coenzyme A hydrolase; hydroxymethylglutaryl coenzyme A deacylase; hydroxymethylglutaryl coenzyme A hydrolase; hydroxymethylglutaryl-CoA hydrolase): H2O + HMG-CoA = CoA + H+ + Meglutol
- VMH 3H3MGLTc: Water + Hydroxymethylglutaryl-CoA => h + Coenzyme A + 3-Hydroxy-3-Methyl-Glutarate
